# ZC3H12
Organism: Homo sapiens
Source: UniProt family, family

Members (4):
- ZC3H12A, ZC3H12B, ZC3H12C, ZC3H12D